Enzyme: Transferred to 2.1.1.171 and 2.1.1.172 and 2.1.1.173 and 2.1.1.174
EC 2.1.1.52
Class: Transferases > Transferring one-carbon groups > Methyltransferases

Comment:
- Transferred entry: rRNA (guanine-N2-)-methyltransferase. Now covered by EC 2.1.1.171 [16S rRNA (guanine966-N2)-methyltransferase], EC 2.1.1.172 [16S rRNA (guanine1207-N2)-methyltransferase], EC 2.1.1.173 [23S rRNA (guanine2445-N2)-methyltransferase] and EC 2.1.1.174 [23S rRNA (guanine1835-N2)-methyltransferase]

History:
- EC 2.1.1.52 created 1976, deleted 2010
